NR4A2: pathway-derived functional interactions
Reactome functional interaction network. Organism: Homo sapiens.

NR4A2 is acted on by [catalysis] PIAS4.
NR4A2 is acted on by [expression control] ATF2, CREB1, NFKB1, TCF7L2.
NR4A2 is functionally linked, without direction, to [same complex, shared input] MED1, NCOR1, NCOR2.
NR4A2 is functionally linked, without direction, to [shared input] SUMO2, SUMO3, UBE2I.